Genetic structure and molecular mechanism underlying the stalk lodging traits in maize (Zea mays L.)
Genetic structure and molecular mechanism underlying the stalk lodging traits in maize (Zea mays L.). Shuai Wang, et al. Comput Struct Biotechnol J. 2023;21:485-494. PMC9803694, F5

Proposed genetic work model for maize stalk lodging resistance by integrating current knowledges. (A) The lignin synthesis pathway which is regarded as the important pathway influencing stalk lodging in maize. PAL, phenylalanine ammonia-lyase; C4H, cinnamate 4-hudroxylase; 4CL, 4-coumarate: CoA ligase; CCR, cinnamoyl CoA reductase; CAD, cinnamyl alcohol dehydrogenase; HCT, p-hydroxycinnamoyl-CoA; C3H, p-coumarate 3-hydroxylase: CCoADMT, caffeoyl-CoA O-methyltransferase. (B) The combined phytohormone metabolic pathways that work together to influence stalk lodging traits. GGPP, geranylgeranyl diphosphate; TPS, trehalose-6-phosphate synthase; P450, cytochrome p450; GA2ox, GA 2-oxidase; GA20ox, GA 20-oxidase; GA3ox, GA 3-oxidase; PIN, PIN-formed protein; JAZ, jasmonate ZIM-domain protein; MYC2, bHLHzip transcription factor MYC2; BZR1, brassinazole resistant 1; AN1, anther ear1; D3, dwarf plant 3; D8, dwarf plant8; D9, dwarf plant9; D14, strigolactone receptor D14; NA1, nana plant1; NA2, nana plant2. The enzymes involved in the lignin biosynthesis pathways in maize are shown in orange letters. The known proteins involved in hormone metabolic pathways are shown in red.
